Organism: Homo sapiens
Source: Surfaceome, subclasses

Members (3):
- CACNA1C, CACNA1G, CACNA1I

Category: CalciumChannels;Channels;Voltage_gated_ion_channels